decamethrin
Caenorhabditis elegans, Comparative Toxicogenomics Database, MeSH C017180

Decamethrin results in decreased expression of mRNA:
- nhr-49 (PMID 28119079)
- skn-1 (PMID 23081760)

Decamethrin affects the expression of mRNA:
- sod-3 (PMID 23081760)

Interactions in context:
- AAK-2 gene mutant form inhibits the reaction [decamethrin results in decreased expression of NHR-49 mRNA] (PMID 28119079)

Effects on cell and tissue processes:
- decamethrin results in decreased positive regulation of locomotion involved in locomotory behavior (PMID 28119079)
- AAK-2 gene mutant form inhibits the reaction [decamethrin results in increased positive regulation of sequestering of triglyceride], in Tissues (PMID 28119079)
- decamethrin results in increased positive regulation of sequestering of triglyceride, in Tissues (PMID 28119079)
- NHR-49 gene mutant form inhibits the reaction [decamethrin results in increased positive regulation of sequestering of triglyceride], in Tissues (PMID 28119079)
